Calcium (part 4 of 4)
Rattus norvegicus, Comparative Toxicogenomics Database, MeSH D002118

- Calcium affects the reaction [Phenylephrine results in increased glycogen catabolic process], in Liver (PMID 7713362)
- Calcium deficiency inhibits the reaction [Tetradecanoylphorbol Acetate results in increased glycogen catabolic process], in Liver (PMID 3593207)
- Calcium results in increased glycogen catabolic process, in Fetus, Hepatocytes, Cells, Cultured (PMID 6430282)
- Calcium results in increased glycolytic process, in Heart (PMID 8884025)
- Isoproterenol promotes the reaction [Calcium results in increased glycolytic process], in Heart (PMID 8884025)
- Palmitic Acid inhibits the reaction [Calcium results in increased glycolytic process], in Heart (PMID 8884025)
- [Zinc co-treated with Iron co-treated with Calcium] inhibits the reaction [lead acetate affects hemoglobin metabolic process], in Blood (PMID 22534743)
- Calcium affects the reaction [Deferoxamine results in increased histamine secretion mediated by immunoglobulin], in Peritoneum, Mast Cells (PMID 6188682)
- Calcium affects the reaction [Norepinephrine inhibits the reaction [p-Methoxy-N-methylphenethylamine results in increased histamine secretion mediated by immunoglobulin]], in Mast Cells (PMID 6170595)
- Calcium affects the reaction [Norepinephrine inhibits the reaction [Strontium results in increased histamine secretion mediated by immunoglobulin]], in Mast Cells (PMID 6170595)
- Calcium inhibits the reaction [azelastine inhibits the reaction [Calcimycin results in increased histamine secretion mediated by immunoglobulin]], in Mast Cells (PMID 6202531)
- Calcium inhibits the reaction [Kanamycin inhibits the reaction [p-Methoxy-N-methylphenethylamine results in increased histamine secretion mediated by immunoglobulin]], in Mast Cells (PMID 1375658)
- Calcium inhibits the reaction [Streptomycin inhibits the reaction [p-Methoxy-N-methylphenethylamine results in increased histamine secretion mediated by immunoglobulin]], in Mast Cells (PMID 1375658)
- Egtazic Acid inhibits the reaction [[Ouabain co-treated with Calcium deficiency] promotes the reaction [p-Methoxy-N-methylphenethylamine results in increased histamine secretion mediated by immunoglobulin]], in Peritoneum, Mast Cells, Cells, Cultured (PMID 6203594)
- Lanthanum inhibits the reaction [[Ouabain co-treated with Calcium deficiency] promotes the reaction [p-Methoxy-N-methylphenethylamine results in increased histamine secretion mediated by immunoglobulin]], in Peritoneum, Mast Cells, Cells, Cultured (PMID 6203594)
- [Ouabain co-treated with Calcium deficiency] promotes the reaction [p-Methoxy-N-methylphenethylamine results in increased histamine secretion mediated by immunoglobulin], in Peritoneum, Mast Cells, Cells, Cultured (PMID 6203594)
- [bisphenol A co-treated with Calcium] results in increased hydrogen peroxide biosynthetic process, in Thyroid Gland (PMID 30352396)
- [bisphenol A co-treated with Calcium] results in increased hydrogen peroxide biosynthetic process, in Thyroid Epithelial Cells, Cell Line, Extracellular Space (PMID 30352396)
- Calcium results in decreased hydrogen peroxide catabolic process, in Brain, Mitochondria (PMID 20558743)
- [tributyltin affects import into cell] which results in increased uptake of Calcium, in Testis (PMID 28707438)
- Calcium affects inhibitory postsynaptic potential, in Hippocampus, Neurons, Cells, Cultured (PMID 2352187)
- Calcium affects the reaction [Capsaicin results in increased inhibitory postsynaptic potential], in Preoptic Area, Neurons (PMID 15862512)
- Calcium deficiency affects inhibitory postsynaptic potential, in Spinal Cord, Autonomic Fibers, Preganglionic (PMID 2677319)
- Calcium deficiency results in decreased inhibitory postsynaptic potential, in Spinal Cord, Autonomic Fibers, Preganglionic (PMID 2677319)
- Calcium affects the reaction [ginsenoside Re affects intestine smooth muscle contraction], in Jejunum (PMID 24658813)
- Calcium affects the reaction [sodium arsenite results in increased lipid catabolic process], in Cerebral Cortex (PMID 24184500)
- Calcium affects the reaction [sodium arsenite results in increased lipid catabolic process], in Cerebellum (PMID 24184500)
- Calcium affects the reaction [sodium arsenite results in increased lipid catabolic process], in Hippocampus (PMID 24184500)
- [Calcium co-treated with Zinc] affects the reaction [monoisoamyl-2,3-dimercaptosuccinate affects the reaction [sodium arsenite results in increased lipid catabolic process]], in Cerebral Cortex (PMID 24184500)
- [Calcium co-treated with Zinc] affects the reaction [monoisoamyl-2,3-dimercaptosuccinate affects the reaction [sodium arsenite results in increased lipid catabolic process]], in Cerebellum (PMID 24184500)
- [Calcium co-treated with Zinc] affects the reaction [monoisoamyl-2,3-dimercaptosuccinate affects the reaction [sodium arsenite results in increased lipid catabolic process]], in Hippocampus (PMID 24184500)
- [Calcium co-treated with Zinc] affects the reaction [sodium arsenite results in increased lipid catabolic process], in Cerebral Cortex (PMID 24184500)
- [Calcium co-treated with Zinc] affects the reaction [sodium arsenite results in increased lipid catabolic process], in Cerebellum (PMID 24184500)
- [Calcium co-treated with Zinc] affects the reaction [sodium arsenite results in increased lipid catabolic process], in Hippocampus (PMID 24184500)
- [Zinc co-treated with Iron co-treated with Calcium] inhibits the reaction [lead acetate results in increased lipid oxidation], in Heart (PMID 22534743)
- Calcium inhibits the reaction [allyl alcohol results in increased membrane lipid catabolic process], in Hepatocytes, Cells, Cultured (PMID 8448811)
- Calcium inhibits the reaction [Ethacrynic Acid results in increased membrane lipid catabolic process], in Hepatocytes, Cells, Cultured (PMID 8448811)
- [Vitamin E results in increased activity of Calcium] affects the reaction [Calcium inhibits the reaction [Ethacrynic Acid results in increased membrane lipid catabolic process]], in Hepatocytes, Cells, Cultured (PMID 8448811)
- [sodium arsenite results in decreased metal ion homeostasis] which results in increased abundance of Calcium, in Spleen (PMID 28007638)
- 1,2-bis(2-aminophenoxy)ethane N,N,N',N'-tetraacetic acid acetoxymethyl ester inhibits the reaction [[methylmercuric chloride affects mitochondrial calcium ion homeostasis] which results in increased abundance of Calcium], in Cerebral Cortex, Neurons, Cells, Cultured, Mitochondria (PMID 35678294)
- 2-aminoethoxydiphenyl borate inhibits the reaction [[methylmercuric chloride affects mitochondrial calcium ion homeostasis] which results in increased abundance of Calcium], in Cerebral Cortex, Neurons, Cells, Cultured, Mitochondria (PMID 35678294)
- 4,4'-Diisothiocyanostilbene-2,2'-Disulfonic Acid inhibits the reaction [[methylmercuric chloride affects mitochondrial calcium ion homeostasis] which results in increased abundance of Calcium], in Cerebral Cortex, Neurons, Cells, Cultured, Mitochondria (PMID 35678294)
- 4-phenylbutyric acid inhibits the reaction [Acrylamide promotes the reaction [[elaidic acid affects mitochondrial calcium ion homeostasis] which results in increased abundance of Calcium]], in Hepatic Stellate Cells, Cell Line, Transformed, Mitochondria (PMID 38740238)
- 4-phenylbutyric acid inhibits the reaction [elaidic acid promotes the reaction [[Acrylamide affects mitochondrial calcium ion homeostasis] which results in increased abundance of Calcium]], in Hepatic Stellate Cells, Cell Line, Transformed, Mitochondria (PMID 38740238)
- [Acrylamide affects mitochondrial calcium ion homeostasis] which results in increased abundance of Calcium, in Hepatic Stellate Cells, Cell Line, Transformed, Mitochondria (PMID 38740238)
- Acrylamide promotes the reaction [[elaidic acid affects mitochondrial calcium ion homeostasis] which results in increased abundance of Calcium], in Hepatic Stellate Cells, Cell Line, Transformed, Mitochondria (PMID 38740238)
- corilagin inhibits the reaction [[Doxorubicin affects mitochondrial calcium ion homeostasis] which results in increased abundance of Calcium], in Heart, Mitochondria (PMID 34605098)
- [Doxorubicin affects mitochondrial calcium ion homeostasis] which results in increased abundance of Calcium, in Heart, Mitochondria (PMID 34605098)
- [elaidic acid affects mitochondrial calcium ion homeostasis] which results in increased abundance of Calcium, in Hepatic Stellate Cells, Cell Line, Transformed, Mitochondria (PMID 38740238)
- elaidic acid promotes the reaction [[Acrylamide affects mitochondrial calcium ion homeostasis] which results in increased abundance of Calcium], in Hepatic Stellate Cells, Cell Line, Transformed, Mitochondria (PMID 38740238)
- Emodin inhibits the reaction [[Hydrogen Peroxide affects mitochondrial calcium ion homeostasis] which results in increased abundance of Calcium], in PC12 Cells, Mitochondria (PMID 34971761)
- Emodin inhibits the reaction [[Oxidopamine affects mitochondrial calcium ion homeostasis] which results in increased abundance of Calcium], in PC12 Cells, Mitochondria (PMID 34971761)
- [Hydrogen Peroxide affects mitochondrial calcium ion homeostasis] which results in increased abundance of Calcium, in PC12 Cells, Mitochondria (PMID 34971761)
- [methylmercuric chloride affects mitochondrial calcium ion homeostasis] which results in increased abundance of Calcium, in Cerebral Cortex, Neurons, Cells, Cultured, Mitochondria (PMID 35678294)
- [Oxidopamine affects mitochondrial calcium ion homeostasis] which results in increased abundance of Calcium, in PC12 Cells, Mitochondria (PMID 34971761)
- Procaine inhibits the reaction [[methylmercuric chloride affects mitochondrial calcium ion homeostasis] which results in increased abundance of Calcium], in Cerebral Cortex, Neurons, Cells, Cultured, Mitochondria (PMID 35678294)
- Ruthenium Red inhibits the reaction [[methylmercuric chloride affects mitochondrial calcium ion homeostasis] which results in increased abundance of Calcium], in Cerebral Cortex, Neurons, Cells, Cultured, Mitochondria (PMID 35678294)
- [Zinc co-treated with Iron co-treated with Calcium] inhibits the reaction [lead acetate results in decreased mitochondrial electron transport, succinate to ubiquinone], in Heart (PMID 22534743)
- Calcium affects mitochondrial permeability transition pore complex, in Liver, Mitochondria (PMID 24026541)
- Calcium affects monoatomic cation channel activity, in Cerebral Arteries, Myocytes, Smooth Muscle, Cells, Cultured, Extracellular Space (PMID 20427713)
- [[Zinc co-treated with Copper co-treated with Manganese co-treated with Potassium Dichromate co-treated with Nickel co-treated with Cadmium co-treated with Lead co-treated with Mercury] affects monoatomic ion homeostasis] which results in decreased abundance of Calcium, in Serum (PMID 30090589)
- Calcium affects the reaction [[3'-O-(4-benzoyl)benzoyladenosine 5'-triphosphate binds to and results in increased activity of P2RX7 protein] which results in increased monoatomic ion transport], in Retinal Ganglion Cells, Cells, Cultured (PMID 15914640)
- [Doxorubicin results in increased abundance of Calcium] which results in increased negative regulation of mitochondrial membrane potential, in Myocytes, Cardiac (PMID 37257577)
- epalrestat analog inhibits the reaction [[Doxorubicin results in increased abundance of Calcium] which results in increased negative regulation of mitochondrial membrane potential], in Myocytes, Cardiac (PMID 37257577)
- epalrestat inhibits the reaction [[Doxorubicin results in increased abundance of Calcium] which results in increased negative regulation of mitochondrial membrane potential], in Myocytes, Cardiac (PMID 37257577)
- [BMP2 protein results in increased osteoblast differentiation] which results in increased secretion of Calcium, in Mesenchymal Stem Cells, Cell Line, Transformed (PMID 19064586)
- SST-VEDI-1 compound inhibits the reaction [[BMP2 protein results in increased osteoblast differentiation] which results in increased secretion of Calcium], in Mesenchymal Stem Cells, Cell Line, Transformed (PMID 19064586)
- Calcium deficiency inhibits the reaction [Carbachol results in increased positive regulation of basophil degranulation], in Basophils, Cell Line, Tumor (PMID 9590266)
- Calcium deficiency inhibits the reaction [[p-Methoxy-N-methylphenethylamine co-treated with Quercetin] results in increased positive regulation of basophil degranulation], in Basophils, Cell Line, Tumor (PMID 9590266)
- Calcium deficiency inhibits the reaction [Rhodopsin results in increased positive regulation of cation transmembrane transport], in Dorsal Raphe Nucleus, Serotonergic Neurons (PMID 27114535)
- Calcium deficiency inhibits the reaction [azoxystrobin results in increased positive regulation of cytosolic calcium ion concentration], in Thymocytes (PMID 30629953)
- Calcium deficiency inhibits the reaction [Resveratrol results in increased positive regulation of cytosolic calcium ion concentration], in Loop of Henle (PMID 25314136)
- [SOD1 protein modified form results in increased transport of Calcium] which results in increased positive regulation of cytosolic calcium ion concentration, in Motor Neurons (PMID 28085149)
- [SOD1 protein results in increased transport of Calcium] which results in increased positive regulation of cytosolic calcium ion concentration, in Motor Neurons (PMID 28085149)
- Calcium deficiency inhibits the reaction [Synephrine results in increased positive regulation of glucose catabolic process to lactate via pyruvate], in Liver (PMID 24287564)
- Calcium deficiency inhibits the reaction [[Synephrine results in increased positive regulation of glucose catabolic process to lactate via pyruvate] which results in decreased secretion of Pyruvic Acid], in Liver (PMID 24287564)
- Calcium deficiency inhibits the reaction [[Synephrine results in increased positive regulation of glucose catabolic process to lactate via pyruvate] which results in increased secretion of Lactic Acid], in Liver (PMID 24287564)
- Calcium deficiency results in decreased positive regulation of glucose import, in Liver, Epithelial Cells, Cell Line (PMID 10970766)
- [Zinc co-treated with Iron co-treated with Calcium] inhibits the reaction [lead acetate results in decreased positive regulation of glutathione peroxidase activity], in Heart (PMID 22534743)
- Calcium deficiency inhibits the reaction [Synephrine results in increased positive regulation of glycogen catabolic process], in Liver (PMID 24287564)
- Calcium deficiency inhibits the reaction [[Synephrine results in increased positive regulation of glycogen catabolic process] which results in increased secretion of Glucose], in Liver (PMID 24287564)
- Calcium results in increased positive regulation of large conductance calcium-activated potassium channel activity, in Pulmonary Artery, Myocytes, Smooth Muscle (PMID 28090300)
- iberiotoxin inhibits the reaction [[NPPB protein co-treated with Calcium] results in increased positive regulation of large conductance calcium-activated potassium channel activity], in Ganglia, Spinal, Neurons (PMID 27687165)
- [KCNMA1 protein alternative form binds to KCNMB1 protein] promotes the reaction [Calcium results in increased positive regulation of large conductance calcium-activated potassium channel activity], in Pulmonary Artery, Myocytes, Smooth Muscle (PMID 28090300)
- [NPPB protein co-treated with Calcium] results in increased positive regulation of large conductance calcium-activated potassium channel activity, in Ganglia, Spinal, Neurons (PMID 27687165)
- Calcium deficiency inhibits the reaction [azoxystrobin results in increased positive regulation of membrane hyperpolarization], in Thymocytes, Cell Membrane (PMID 30629953)
- Calcium results in increased positive regulation of mitochondrial membrane permeability, in Liver, Mitochondria (PMID 24008156)
- Calcium results in increased positive regulation of mitochondrial membrane permeability, in Myocardium, Mitochondria (PMID 34358556)
- Cyclosporine inhibits the reaction [[Oxygen deficiency co-treated with Oxygen] inhibits the reaction [Calcium results in increased positive regulation of mitochondrial membrane permeability]], in Myocardium, Mitochondria (PMID 34358556)
- dibenzofuran inhibits the reaction [Calcium results in increased positive regulation of mitochondrial membrane permeability], in Liver, Mitochondria (PMID 24008156)
- [Oxygen deficiency co-treated with Oxygen] inhibits the reaction [Calcium results in increased positive regulation of mitochondrial membrane permeability], in Myocardium, Mitochondria (PMID 34358556)
- sappanone A inhibits the reaction [[Oxygen deficiency co-treated with Oxygen] inhibits the reaction [Calcium results in increased positive regulation of mitochondrial membrane permeability]], in Myocardium, Mitochondria (PMID 34358556)
- Calcium deficiency inhibits the reaction [Resveratrol results in increased positive regulation of nitric oxide biosynthetic process], in Loop of Henle (PMID 25314136)
- Calcium deficiency inhibits the reaction [Synephrine results in increased positive regulation of oxygen metabolic process], in Liver (PMID 24287564)
- Calcium deficiency inhibits the reaction [[Synephrine results in increased positive regulation of oxygen metabolic process] which results in increased uptake of Oxygen], in Liver (PMID 24287564)
- Calcium deficiency results in decreased positive regulation of oxygen metabolic process, in Liver (PMID 24287564)
- [Calcium deficiency results in decreased positive regulation of oxygen metabolic process] which results in decreased uptake of Oxygen, in Liver (PMID 24287564)
- Prazosin inhibits the reaction [[Synephrine results in increased positive regulation of release of sequestered calcium ion into cytosol] which results in increased secretion of Calcium], in Liver (PMID 24287564)
- Propranolol inhibits the reaction [[Synephrine results in increased positive regulation of release of sequestered calcium ion into cytosol] which results in increased secretion of Calcium], in Liver (PMID 24287564)
- [Synephrine results in increased positive regulation of release of sequestered calcium ion into cytosol] which results in increased secretion of Calcium, in Liver (PMID 24287564)
- Yohimbine inhibits the reaction [[Synephrine results in increased positive regulation of release of sequestered calcium ion into cytosol] which results in increased secretion of Calcium], in Liver (PMID 24287564)
- Calcium deficiency inhibits the reaction [Antigens results in increased positive regulation of superoxide anion generation], in Basophils, Cell Line, Tumor (PMID 19467708)
- [Calcium co-treated with Ryanodine] results in increased protein binding, in Brain, Endoplasmic Reticulum (PMID 29170096)
- [[Calcium co-treated with Ryanodine] results in increased protein binding] which results in increased regulation of ryanodine-sensitive calcium-release channel activity, in Brain, Endoplasmic Reticulum (PMID 29170096)
- Calcium promotes the reaction [Lead inhibits the reaction [[Calcium co-treated with Ryanodine] results in increased protein binding]], in Brain, Endoplasmic Reticulum (PMID 29170096)
- Calcium promotes the reaction [[Lead inhibits the reaction [[Calcium co-treated with Ryanodine] results in increased protein binding]] which affects regulation of ryanodine-sensitive calcium-release channel activity], in Brain, Endoplasmic Reticulum (PMID 29170096)
- Calcium promotes the reaction [Ryanodine results in increased protein binding], in Brain, Endoplasmic Reticulum (PMID 29170096)
- Calcium promotes the reaction [[Ryanodine results in increased protein binding] which affects regulation of ryanodine-sensitive calcium-release channel activity], in Brain, Endoplasmic Reticulum (PMID 29170096)
- Glutathione inhibits the reaction [Calcium promotes the reaction [Ryanodine results in increased protein binding]], in Brain, Endoplasmic Reticulum (PMID 29170096)
- Glutathione inhibits the reaction [[Calcium promotes the reaction [Ryanodine results in increased protein binding]] which affects regulation of ryanodine-sensitive calcium-release channel activity], in Brain, Endoplasmic Reticulum (PMID 29170096)
- Glutathione promotes the reaction [Lead inhibits the reaction [[Calcium co-treated with Ryanodine] results in increased protein binding]], in Brain, Endoplasmic Reticulum (PMID 29170096)
- Glutathione promotes the reaction [[Lead inhibits the reaction [[Calcium co-treated with Ryanodine] results in increased protein binding]] which affects regulation of ryanodine-sensitive calcium-release channel activity], in Brain, Endoplasmic Reticulum (PMID 29170096)
- Lead inhibits the reaction [[Calcium co-treated with Ryanodine] results in increased protein binding], in Brain, Endoplasmic Reticulum (PMID 29170096)
- Lead inhibits the reaction [[[Calcium co-treated with Ryanodine] results in increased protein binding] which affects regulation of ryanodine-sensitive calcium-release channel activity], in Brain, Endoplasmic Reticulum (PMID 29170096)
- Lead promotes the reaction [Calcium promotes the reaction [Ryanodine results in increased protein binding]], in Brain, Endoplasmic Reticulum (PMID 29170096)
- Lead promotes the reaction [[Calcium promotes the reaction [Ryanodine results in increased protein binding]] which affects regulation of ryanodine-sensitive calcium-release channel activity], in Brain, Endoplasmic Reticulum (PMID 29170096)
- Magnesium inhibits the reaction [Calcium promotes the reaction [Ryanodine results in increased protein binding]], in Brain, Endoplasmic Reticulum (PMID 29170096)
- Magnesium inhibits the reaction [[Calcium promotes the reaction [Ryanodine results in increased protein binding]] which affects regulation of ryanodine-sensitive calcium-release channel activity], in Brain, Endoplasmic Reticulum (PMID 29170096)
- Magnesium promotes the reaction [Lead inhibits the reaction [[Calcium co-treated with Ryanodine] results in increased protein binding]], in Brain, Endoplasmic Reticulum (PMID 29170096)
- Magnesium promotes the reaction [[Lead inhibits the reaction [[Calcium co-treated with Ryanodine] results in increased protein binding]] which affects regulation of ryanodine-sensitive calcium-release channel activity], in Brain, Endoplasmic Reticulum (PMID 29170096)
- Calcium deficiency inhibits the reaction [Terbutaline results in increased regulation of cell size], in Fetus, Lung, Epithelial Cells (PMID 8661497)
- [Arsenic Trioxide co-treated with Calcium] affects regulation of mitochondrial membrane permeability, in Liver, Microsomes (PMID 18022205)
- Calcium affects regulation of mitochondrial membrane permeability, in Liver, Mitochondria (PMID 32295448)
- Calcium inhibits the reaction [Dithiothreitol inhibits the reaction [Arsenic Trioxide affects regulation of mitochondrial membrane permeability]], in Liver, Microsomes (PMID 18022205)
- Calcium affects regulation of mitochondrial membrane potential, in Mitochondria (PMID 16740260)
- [Calcium co-treated with Arsenic Trioxide] affects regulation of mitochondrial membrane potential, in Liver, Mitochondria (PMID 16864106)
- [Calcium co-treated with Phosphates] results in decreased regulation of mitochondrial membrane potential, in Brain, Mitochondria (PMID 15985439)
- Calcium promotes the reaction [[Myristic Acid co-treated with Glutamic Acid co-treated with malic acid] affects regulation of mitochondrial membrane potential], in Muscle, Skeletal, Mitochondria (PMID 31629068)
- [Cyclosporine co-treated with Adenosine Diphosphate] inhibits the reaction [Calcium promotes the reaction [[Myristic Acid co-treated with Glutamic Acid co-treated with malic acid] affects regulation of mitochondrial membrane potential]], in Muscle, Skeletal, Mitochondria (PMID 31629068)
- Cyclosporine inhibits the reaction [[Calcium co-treated with Phosphates] results in decreased regulation of mitochondrial membrane potential], in Brain, Mitochondria (PMID 15985439)
- Nicotine promotes the reaction [[Calcium co-treated with Phosphates] results in decreased regulation of mitochondrial membrane potential], in Brain, Mitochondria (PMID 15985439)
- Ruthenium Red inhibits the reaction [Calcium promotes the reaction [[Myristic Acid co-treated with Glutamic Acid co-treated with malic acid] affects regulation of mitochondrial membrane potential]], in Muscle, Skeletal, Mitochondria (PMID 31629068)
- [Tamoxifen results in increased abundance of Calcium] which results in decreased regulation of mitochondrial membrane potential, in Mitochondria, Liver (PMID 17283165)
- [Arsenic Trioxide co-treated with Calcium] results in increased release of cytochrome c from mitochondria, in Liver, Mitochondria (PMID 16405743)
- [Glucose results in increased release of sequestered calcium ion into cytosol] which affects the abundance of Calcium, in Islets of Langerhans, Cells, Cultured (PMID 33606677)
- imeglimin promotes the reaction [[Glucose results in increased release of sequestered calcium ion into cytosol] which affects the abundance of Calcium], in Islets of Langerhans, Cells, Cultured (PMID 33606677)
- [Rotenone co-treated with Calcium] results in increased response to oxidative stress, in Brain, Mitochondria (PMID 16115015)
- [Caffeine results in increased abundance of Calcium] which results in increased vasoconstriction, in Aorta (PMID 23177664)
- Calcium affects the reaction [Diltiazem results in decreased vasoconstriction], in Liver (PMID 10696821)
- Calcium affects the reaction [Norepinephrine results in increased vasoconstriction], in Kidney (PMID 3080585)
- [Calcium Chloride results in increased abundance of Calcium] which affects vasoconstriction, in Aorta (PMID 34411564)
- [Calcium co-treated with Oxygen co-treated with Cadmium] promotes the reaction [Serotonin results in increased vasoconstriction], in Pulmonary Artery (PMID 11736687)
- [Calcium deficiency co-treated with Oxygen deficiency co-treated with Verapamil] promotes the reaction [Serotonin results in increased vasoconstriction], in Pulmonary Artery (PMID 11736687)
- Calcium deficiency inhibits the reaction [[Halothane co-treated with Oxygen deficiency] inhibits the reaction [Serotonin results in increased vasoconstriction]], in Pulmonary Artery (PMID 11736687)
- Calcium deficiency inhibits the reaction [Halothane inhibits the reaction [Serotonin results in increased vasoconstriction]], in Pulmonary Artery (PMID 11736687)
- Calcium deficiency inhibits the reaction [Methoxamine results in increased vasoconstriction], in Blood Vessels (PMID 6193354)
- Calcium inhibits the reaction [Thapsigargin results in decreased vasoconstriction], in Aorta (PMID 23177664)
- Calcium inhibits the reaction [Thapsigargin results in decreased vasoconstriction], in Venae Cavae (PMID 23177664)
- Calcium promotes the reaction [Methoxamine results in increased vasoconstriction], in Blood Vessels (PMID 6193354)
- Calcium results in increased vasoconstriction, in Tail, Arteries (PMID 16603690)
- Calcium results in increased vasoconstriction, in Aorta (PMID 1691398)
- Dexamethasone inhibits the reaction [Norepinephrine inhibits the reaction [Calcium results in increased vasoconstriction]], in Tail, Arteries (PMID 16603690)
- lacidipine inhibits the reaction [Calcium results in increased vasoconstriction], in Aorta (PMID 1691398)
- naringenin inhibits the reaction [[Calcium Chloride results in increased abundance of Calcium] which affects vasoconstriction], in Aorta (PMID 34411564)
- Nifedipine inhibits the reaction [[Calcium Chloride results in increased abundance of Calcium] which affects vasoconstriction], in Aorta (PMID 34411564)
- Nitrendipine inhibits the reaction [Calcium results in increased vasoconstriction], in Aorta (PMID 1691398)
- [Norepinephrine co-treated with Calcium] results in increased vasoconstriction, in Aorta (PMID 11240445)
- Norepinephrine inhibits the reaction [Calcium results in increased vasoconstriction], in Tail, Arteries (PMID 16603690)
- Streptozocin inhibits the reaction [[Norepinephrine co-treated with Calcium] results in increased vasoconstriction], in Aorta (PMID 11240445)
- [Streptozocin results in decreased uptake of Calcium] which results in decreased vasoconstriction, in Aorta (PMID 11240445)
